Summary of the proposed mechanism in renal tubular epithelial cells in obesity and metabolic syndrome
Albumin-bound fatty acids but not albumin itself alter redox balance in tubular epithelial cells and induce a peroxide-mediated redox-sensitive apoptosis. Christine Ruggiero, et al. Am J Physiol Renal Physiol. 2014 Apr 15;306(8):F896-F906. PMC3989633, F8

Summary of the proposed mechanism in renal tubular epithelial cells in obesity and metabolic syndrome. An increased FA load on albumin presents increased FA load to the mitochondrial β-oxidation cycle after endocytosis. This, together with other cellular sources, will increase peroxide production and exhaust cytosolic Prdx2 defense by overoxidation. Increased peroxide levels will activate the redox-sensitive pJNK/caspase-3 apoptotic pathway leading to cell death. Blocking mitochondrial FA entry with etomoxir or overexpressing Prdx2 will provide defense against the activation of the redox-sensitive apoptotic pathway.

Text mining of the figure suggests these Homo sapiens genes: PRDX2, HMOX2
